A drug group

[Class]
- Neuropsychiatric agent

This drug group is Nicotinic cholinergic receptor partial agonist.
KEGG drug group DG01571

[Members]
- Varenicline
- D08669  Varenicline (INN)
- D06282  Varenicline tartrate (JAN/USAN)  <JP/US>
- Sofinicline
- D09382  Sofinicline (USAN)
- D09383  Sofinicline benzenesulfonate (USAN)
- Lobeline
- D02364  Lobeline (INN)
- D02202  Lobeline hydrochloride (JAN)
- D08138  Lobeline sulfate
- Pozanicline
- D09367  Pozanicline (USAN)
- D09368  Pozanicline tartrate (USAN)
- D08935  Ispronicline (INN/USAN)
- D08987  Rivanicline galactarate (USAN)
